HCN2 (hyperpolarization activated cyclic nucleotide gated potassium and sodium channel 2)
Homo sapiens, PhosphoSitePlus regulatory sites

Protein type: Channel, cation; Membrane protein, integral; Membrane protein, multi-pass
UniProt: Q9UL51

Modified sites with a known effect (1):
- T576 phosphorylation: DYIIREGtIGKKMYF | domain cNMP_binding | function: activity, inhibited | process: apoptosis, inhibited | PMID 21037554
